# AGL24 regulon

Organism: Arabidopsis thaliana
Source: ATRM (Arabidopsis Transcriptional Regulatory Map)

Activated targets (2):
- AGL20 (AT2G45660), AGAMOUS-like 20: PMID 18339670
- LFY (AT5G61850), floral meristem identity control protein LEAFY (LFY): PMID 18466303, 20074092, 19482969, 19482972

Repressed targets (2):
- SEP3 (AT1G24260), K-box region and MADS-box transcription factor family protein: PMID 19460347
- AG (AT4G18960), K-box region and MADS-box transcription factor family protein: PMID 17409064, 17114273, 16679456

Regulator gene: AT4G24540, AGAMOUS-like 24
